# cho

Organism: Escherichia coli K-12 MG1655
Source: RegulonDB 14.5
Location: 1823515-1824402, forward strand
Promoter sequences: the transcription start is the capital letter

Genes in order:
1. cho (b1741): excinuclease Cho

Transcription units:
- cho, from promoter chop (sigma70), start -23 from cho, sequence gtaacctttgtcatcgacccgcctcttttttaatcgcttcccgcctgttacactggatagAtaaccagcattcggagtcaa; repressed by LexA. Strong evidence, PMID 10760155.
